N-acetyl-L-tryptophan = N-acetyl-D-tryptophan
Rhea reaction RHEA:60568

Participants:
- N-acetyl-L-tryptophan [N-acetyl-L-tryptophanate]: CHEBI:143877; formula C13H13N2O3, charge -1; SMILES CC(=O)N[C@@H](Cc1c[nH]c2ccccc12)C(=O)[O-]
- N-acetyl-D-tryptophan [N-acetyl-D-tryptophanate]: CHEBI:57877; formula C13H13N2O3, charge -1; SMILES CC(=O)N[C@H](Cc1c[nH]c2ccccc12)C(=O)[O-]
Reaction SMILES (left to right): CC(=O)N[C@@H](C/C1=C/NC2=CC=CC=C21)C(=O)[O-]>>CC(=O)N[C@H](C/C1=C/NC2=C1C=CC=C2)C(=O)[O-]
Status: approved, chemically balanced.

Enzymes curated in Swiss-Prot (1 proteins, 1 organisms):
- Deinococcus radiodurans (strain ATCC 13939 / DSM 20539 / JCM 16871 / CCUG 27074 / LMG 4051 / NBRC 15346 / NCIMB 9279 / VKM B-1422 / R1): DR_0044, N-succinylamino acid racemase (Q9RYA6; experimental; PMID:15313614)

Literature: PMID:15313614
